beta-Farnesene (cpd06560) in ModelSEED biochemistry

formula C15H24, charge 0, mass 204.0; SMILES C=CC(=C)CC/C=C(\C)CCC=C(C)C; InChIKey JSNRRGGBADWTMC-NTCAYCPXSA-N

Synonyms: (6E)-7,11-dimethyl-3-methylene-1,6,10-dodecatriene; (6E)-7,11-dimethyl-3-methylenedodeca-1,6,10-triene; (E)-7,11-dimethyl-3-methylenedodeca-1,6,10-triene; (E)-beta-Farnesene; (E)-beta-farnesene; beta-trans-farnesene; trans-7,11-dimethyl-3-methylene-1,6,10-dodecatriene; trans-beta-farnesene

KEGG C09666; MetaCyc CPD-8239; ChEBI 10418

Formed in:
- Farnesyldiphosphate => PPi + beta-Farnesene (rxn14215, EC 4.2.3.47)
- (2Z,6Z)-Farnesyl diphosphate => PPi + beta-Farnesene (rxn56547)
- (2Z,6E)-Farnesyl diphosphate => PPi + beta-Farnesene (rxn56613)